A compound

Properties:
Formula: C21H28O5
Exact mass: 360.1937
Mol weight: 360.44

Classification:
Lipids > ST  Sterol lipids > ST02 Steroids > ST0203 C21 steroids (gluco/mineralocorticoids, progestogins) and derivatives
Animal drugs in Japan > 95  Agents for external use > 954  Anti-dermoinfectives > 9549  Other anti-dermoinfectives
Animal drugs in Japan > 96  Agents affecting metabolism > 961  Hormone preparations (except agents for breeding and external use) > 9612  Adrenal hormone preparations

The compound described above: Prednisolone
KEGG compound C07369
Also called: 11beta,17,21-trihydroxypregna-1,4-diene-3,20-dione

Comment:
Same as: D00472

Cross-references:
CAS: 50-24-8
PubChem: 9573
ChEBI: 8378
LIPIDMAPS: LMST02030179
PDB-CCD: TUA[PDBj]
NIKKAJI: J39.548J
